igfbp7 (ZFIN:ZDB-GENE-040426-2423)
Organism: Danio rerio
Type: Gene Ontology causal activity model

Annotated activities:
- igfbp7 has identical protein binding [direct assay: PMID 18296487]
- igfbp7 acts causally upstream of or within sprouting angiogenesis [genetic interaction: PMID 19542015]
- igfbp7 acts causally upstream of or within branching involved in blood vessel morphogenesis [mutant phenotype: PMID 19542015]
- igfbp7 has protein binding [physical interaction: PMID 18296487]